Reaction: AMP:diphosphate phospho-D-ribosyltransferase
KEGG reaction R00190

Equation:
AMP + Diphosphate <=> Adenine + 5-Phospho-alpha-D-ribose 1-diphosphate

Compounds:
Diphosphate (C00013, H4P2O7)
AMP (C00020, C10H14N5O7P)
5-Phospho-alpha-D-ribose 1-diphosphate (C00119, C5H13O14P3)
Adenine (C00147, C5H5N5)

Substrate-product pairs:
AMP / Adenine (RC00063)

Pathways:
Purine metabolism (map00230)
Metabolic pathways (map01100)
Nucleotide metabolism (map01232)

Enzymes:
adenine phosphoribosyltransferase (EC 2.4.2.7)
hypoxanthine phosphoribosyltransferase (EC 2.4.2.8)

Orthologs:
adenine phosphoribosyltransferase (APRT, apt, K00759): human APRT; budding yeast APT2, APT1; Arabidopsis APT1, APT2, APT4, APT3, APT5; E. coli apt

Cross-references:
RHEA: 16612
